One subsystem of iCHOv1_DG44, a genome-scale metabolic model of Cricetulus griseus: 70 reactions and 79 genes.
The model file names no subsystems; reactions are grouped by the subsystem or pathway that their identifiers have in BiGG, VMH, KEGG or MetaCyc, so a group may be only a fragment of its pathway.

- DTDP + H+ + Phosphoenolpyruvate => DTTP + Pyruvate in the cytosol. RE2954, no gene assigned.
- DTTP + H2O => DTMP + H+ + Diphosphate in the cytosol. Nucleoside triphosphate pyrophosphorylase (dttp) (EC 3.6.1.19, 3.6.1.9), encoded by Dctpp1. Rhea 28537, 28534; KEGG R11323; MetaNetX MNXR97809.
- DTMP + H2O => Phosphate + Thymidine in the cytosol. 5'-nucleotidase (dTMP) (EC 3.1.3.35, 3.1.3.89, 3.1.3.5), encoded by Nt5c3a or Nt5c or Nt5c2. Rhea 11081, 11083; KEGG R01569; MetaNetX MNXR102035.
- Phosphate + Thymidine <=> 2-Deoxy-D-ribose 1-phosphate + Thymine in the cytosol. Thymidine phosphorylase (EC 2.4.2.4, 2.4.2.2), encoded by Tymp. Rhea 16040, 16038; KEGG R01570; MetaNetX MNXR104887.
- Deoxyadenosine + Phosphate <=> 2-Deoxy-D-ribose 1-phosphate + Adenine in the cytosol. Purine-nucleoside phosphorylase (Deoxyadenosine) (EC 2.4.2.1), encoded by Pnp. Rhea 27743, 27742; KEGG R02557; MetaNetX MNXR103344.
- Deoxyguanosine + Phosphate <=> 2-Deoxy-D-ribose 1-phosphate + Guanine in the cytosol. Purine-nucleoside phosphorylase (Deoxyguanosine) (EC 2.4.2.1, 2.4.2.4), encoded by Pnp. Rhea 27741, 27738; KEGG R01969; MetaNetX MNXR103346.
- Deoxyinosine + Phosphate <=> 2-Deoxy-D-ribose 1-phosphate + Hypoxanthine in the cytosol. Purine-nucleoside phosphorylase (Deoxyinosine) (EC 2.4.2.1, 2.4.2.4), encoded by Pnp. Rhea 27750, 27751; KEGG R02748; MetaNetX MNXR103348.
- Hypoxanthine + 5-Phospho-alpha-D-ribose 1-diphosphate => IMP + Diphosphate in the cytosol. Hypoxanthine phosphoribosyltransferase (Hypoxanthine) (EC 2.4.2.8), encoded by Hprt1. Rhea 17976, 17974; KEGG R01132; MetaNetX MNXR100752.
- Inosine + Phosphate <=> Hypoxanthine + Alpha-D-Ribose 1-phosphate in the cytosol. Purine-nucleoside phosphorylase (Inosine) (EC 2.4.2.15, 2.4.2.1), encoded by Pnp. Rhea 27649, 27647; KEGG R01863; MetaNetX MNXR103347.
- H2O + Hypoxanthine + Nicotinamide adenine dinucleotide => H+ + Nicotinamide adenine dinucleotide - reduced + Xanthine in the cytosol. Hypoxanthine dehydrogenase (EC 1.17.1.4), no gene assigned. Rhea 24671, 24672; KEGG R01768; MetaNetX MNXR100747.
- H2O + Nicotinamide adenine dinucleotide + Xanthine => H+ + Nicotinamide adenine dinucleotide - reduced + Urate in the cytosol. Xanthine dehydrogenase (EC 1.17.1.4), encoded by Xdh. Rhea 16669, 16670; KEGG R02103; MetaNetX MNXR105225.
- Phosphate + Xanthosine <=> Alpha-D-Ribose 1-phosphate + Xanthine in the cytosol. Purine-nucleoside phosphorylase (Xanthosine) (EC 2.4.2.1, 2.4.2.-), encoded by Pnp. Rhea 27639, 27638; KEGG R02297; MetaNetX MNXR103349.
- Adenosine + Phosphate <=> Adenine + Alpha-D-Ribose 1-phosphate in the cytosol. Purine-nucleoside phosphorylase (Adenosine) (EC 2.4.2.1), encoded by Pnp. Rhea 27644, 27645; KEGG R01561; MetaNetX MNXR103343.
- Adenine + 5-Phospho-alpha-D-ribose 1-diphosphate => AMP + Diphosphate in the cytosol. Adenine phosphoribosyltransferase (EC 2.4.2.8, 2.4.2.7), encoded by Aprt. Rhea 16610, 16612; KEGG R00190; MetaNetX MNXR95482.
- Guanosine + Phosphate <=> Guanine + Alpha-D-Ribose 1-phosphate in the cytosol. Purine-nucleoside phosphorylase (Guanosine) (EC 2.4.2.15, 2.4.2.1), encoded by Pnp. Rhea 13236, 13234; KEGG R02147; MetaNetX MNXR103345.
- Guanine + 5-Phospho-alpha-D-ribose 1-diphosphate => GMP + Diphosphate in the cytosol. Guanine phosphoribosyltransferase (EC 2.4.2.8, 2.4.2.7, 2.4.2.22), encoded by Hprt1. Rhea 25427, 25426; KEGG R01229; MetaNetX MNXR100409.
- GMP + H2O => Guanosine + Phosphate in the cytosol. 5'-nucleotidase (GMP) (EC 3.1.3.5), encoded by Nt5c or Nt5c2. Rhea 27715, 27716; KEGG R01227; MetaNetX MNXR100381.
- ATP + GMP <=> ADP + GDP in the cytosol. Guanylate kinase (GMP:ATP) (EC 2.7.4.8), encoded by Guk1. Rhea 20783, 20782; KEGG R00332; MetaNetX MNXR100144.
- Phosphate + Uridine <=> Alpha-D-Ribose 1-phosphate + Uracil in the cytosol. Pyrimidine-nucleoside phosphorylase (uracil) (EC 2.4.2.3, 2.4.2.2), encoded by Upp1 or Upp2. Rhea 24391, 24388; KEGG R01876; MetaNetX MNXR103377.
- 5-Phospho-alpha-D-ribose 1-diphosphate + Uracil => Diphosphate + UMP in the cytosol. Uracil phosphoribosyltransferase (EC 2.4.2.9), encoded by Uprt. Rhea 13018, 13019; KEGG R00966; MetaNetX MNXR105142.
- H2O + UMP => Phosphate + Uridine in the cytosol. 5'-nucleotidase (UMP) (EC 3.1.3.5), encoded by Nt5c3a or Nt5c or Nt5c2. Rhea 29362, 29360; KEGG R00963; MetaNetX MNXR102032.
- ATP + Uridine => ADP + H+ + UMP in the cytosol. Uridine kinase  ATPUridine (EC 2.7.1.48, 2.7.1.213), encoded by Uck1 or Uck2. Rhea 16828, 16826; KEGG R00964; MetaNetX MNXR105162.
- ATP + UMP <=> ADP + UDP in the cytosol. UMP kinase (EC 2.7.4.4, 2.7.4.22, 2.7.4.14), encoded by Cmpk1. Rhea 24400, 24402; KEGG R00158; MetaNetX MNXR105118.
- GTP + Uridine => GDP + H+ + UMP in the cytosol. Uridine kinase (GTP:Uridine) (EC 2.7.1.48), encoded by Uck1 or Uck2. Rhea 27650, 27651; KEGG R00968; MetaNetX MNXR105163.
- ATP + Thymidine => ADP + DTMP + H+ in the cytosol. Thymidine kinase (ATP:thymidine) (EC 2.7.1.145, 2.7.1.21), encoded by Tk1 or Tk2. Rhea 19130, 19132; KEGG R01567; MetaNetX MNXR104885.
- ATP + DTDP <=> ADP + DTTP in the cytosol. Nucleoside-diphosphate kinase (ATP:dTDP) (EC 2.7.4.6), encoded by (LOC100765914 and LOC100765627) or Nme3 or Nme7 or Nme6 or Nme5 or Ak1 or Ak5 or Ak7 or Ak8 or Ak9. Rhea 27682, 27684; KEGG R02093; MetaNetX MNXR101937.
- AMP + ATP <=> 2 ADP in the cytosol. Adenylate kinase (EC 2.7.4.3), encoded by Cmpk1 or Ak1 or Ak5 or Ak7 or Ak8 or Ak9 or LOC100774576. Rhea 12975, 12973; KEGG R00127; MetaNetX MNXR95450.
- ATP => CAMP + Diphosphate in the cytosol. Adenylate cyclase (EC 4.6.1.1), encoded by Adcy1 or Adcy2 or Adcy3 or 103158658 or Adcy4 or Adcy5 or Adcy6 or Adcy7 or Adcy9 or Adcy10 or 103162985. Rhea 15389, 15390; KEGG R00089; MetaNetX MNXR95444.
- ADPribose + H2O => AMP + 2 H+ + Alpha-D-Ribose 5-phosphate in the cytosol. ADPribose diphosphatase (EC 3.6.1.13), encoded by Nudt5 or Adprm. MetaNetX MNXR95480.
- ATP + CMP <=> ADP + CDP in the cytosol. Cytidylate kinase (CMP) (EC 2.7.4.25, 2.7.4.14), encoded by Cmpk1 or Ak9 or Ak7 or Ak8. Rhea 11603, 11601; KEGG R00512; MetaNetX MNXR97047.
- ATP + CDP <=> ADP + CTP in the cytosol. Nucleoside-diphosphate kinase (ATP:CDP) (EC 2.7.4.6), encoded by (LOC100765914 and LOC100765627) or Nme3 or Nme7 or Nme6 or Nme5 or Ak1 or Ak5 or Ak7 or Ak8 or Ak9 or Cmpk1. Rhea 25240, 25239; KEGG R00570; MetaNetX MNXR101936.
- CDP + Reduced thioredoxin => DCDP + H2O + Oxidized thioredoxin in the cytosol. Ribonucleoside-diphosphate reductase (CDP) (EC 1.17.4.1), encoded by Rrm1 and (Rrm2b or Rrm2). KEGG R02024; MetaNetX MNXR104064.
- ATP + DCMP <=> ADP + DCDP in the cytosol. Cytidylate kinase (dCMP) (EC 2.7.4.13, 2.7.4.14, 2.7.4.25), encoded by Cmpk1 or Ak9 or Ak7 or Ak8. Rhea 25096, 25094; KEGG R01665; MetaNetX MNXR97053.
- ATP + DCDP <=> ADP + DCTP in the cytosol. Nucleoside-diphosphate kinase (ATP:dCDP) (EC 2.7.4.6), encoded by (LOC100765914 and LOC100765627) or Nme3 or Nme7 or Nme6 or Nme5 or Ak1 or Ak5 or Ak7 or Ak8 or Ak9. Rhea 27678, 27681; KEGG R02326; MetaNetX MNXR101939.
- DCTP + H2O => DCMP + H+ + Diphosphate in the cytosol. Nucleoside triphosphate pyrophosphorylase (dctp) (EC 3.6.1.9, 3.6.1.12, 3.6.1.65), encoded by Dctpp1. Rhea 22637, 22636; KEGG R01668; MetaNetX MNXR97203.
- DCMP + H2O => Deoxycytidine + Phosphate in the cytosol. 5'-nucleotidase (dCMP) (EC 3.1.3.5, 3.1.3.89), encoded by Nt5c3a or Nt5c or Nt5c2. Rhea 29364, 29365; KEGG R01664; MetaNetX MNXR102033.
- CDP + H+ + Phosphoenolpyruvate => CTP + Pyruvate in the cytosol. Pyruvate kinase(4) (EC 2.7.1.40), no gene assigned. KEGG R00572; MetaNetX MNXR103373.
- GTP => 3',5'-Cyclic GMP + Diphosphate in the cytosol. Guanylate cyclase (EC 4.6.1.2, 4.6.1.1), encoded by LOC100750501 or Npr1 or Gucy2d or LOC100755503 or Gucy2c or Npr2 or Npr3 or ((Gucy1a2 or Gucy1a1) and (Gucy1b1 or LOC100752832)). Rhea 13668, 13667; KEGG R00434; MetaNetX MNXR100463.
- 3',5'-Cyclic GMP + H2O => GMP + H+ in the cytosol. 3',5'-cyclic-nucleotide phosphodiesterase (EC 3.1.4.35, 3.1.4.17), encoded by Pde1b or Pde2a or Pde10a or Pde5a or LOC100756511 or Pde9a or Pde1a or Pde3a or Pde1c or Pde3b or (((Pde6b and Pde6a) or Pde6c) and Pde6g and Pde6d). Rhea 16957, 16958; KEGG R01234; MetaNetX MNXR100078.
- GDP + H2O => GMP + H+ + Phosphate in the golgi apparatus. Nucleoside diphosphatase  GDP   Golgi (EC 3.6.1.6, 3.6.1.5, 3.6.1.42), encoded by Entpd4. Rhea 22159, 22156; KEGG R00328; MetaNetX MNXR101928.
- ATP + GDP <=> ADP + GTP in the cytosol. Nucleoside-diphosphate kinase (ATP:GDP) (EC 2.7.4.6), encoded by (LOC100765914 and LOC100765627) or Nme3 or Nme7 or Nme6 or Nme5 or Ak1 or Ak5 or Ak7 or Ak8 or Ak9 or Cmpk1. Rhea 27689, 27686; KEGG R00330; MetaNetX MNXR96119.
- ATP + UDP <=> ADP + UTP in the cytosol. Nucleoside-diphosphate kinase (ATP:UDP) (EC 2.7.4.6), encoded by (LOC100765914 and LOC100765627) or Nme3 or Nme7 or Nme6 or Nme5 or Ak1 or Ak5 or Ak7 or Ak9. Rhea 25101, 25098; KEGG R00156; MetaNetX MNXR101935.
- AMP + H2O => Adenosine + Phosphate in the cytosol. 5'-nucleotidase (AMP) (EC 3.1.3.5), encoded by Nt5c or Nt5c2 or Nt5c1b or Nt5c1a. Rhea 29376, 29378; KEGG R00183; MetaNetX MNXR102037.
- Adenosine + H2O + H+ => Inosine + Ammonium in the cytosol. Adenosine deaminase (EC 3.5.4.4), encoded by Ada. Rhea 24411, 24408; KEGG R01560; MetaNetX MNXR95432.
- ATP + Inosine => ADP + H+ + IMP in the cytosol. Insosine kinase (EC 2.7.1.73), no gene assigned. Rhea 21142, 21143; KEGG R01131; MetaNetX MNXR100845.
- Adenosine + ATP => ADP + AMP + H+ in the cytosol. Adenosine kinase (EC 2.7.1.74, 2.7.1.20), encoded by Adk. Rhea 20827, 20824; KEGG R00185; MetaNetX MNXR95456.
- DGMP + H2O => Deoxyguanosine + Phosphate in the cytosol. 5'-nucleotidase (dGMP) (EC 3.1.3.5, 3.1.3.89), encoded by Nt5c or Nt5c2. Rhea 29382, 29380; KEGG R01968; MetaNetX MNXR102038.
- ADP + Reduced thioredoxin => DADP + H2O + Oxidized thioredoxin in the cytosol. Ribonucleoside-diphosphate reductase (ADP) (EC 1.17.4.1), encoded by Rrm1 and (Rrm2b or Rrm2). KEGG R02017; MetaNetX MNXR104060.
- ATP + DAMP <=> ADP + DADP in the cytosol. Deoxyadenylate kinase (EC 2.7.4.11, 2.7.4.13, 2.7.4.3), encoded by Cmpk1 or Ak1 or Ak5 or Ak7 or Ak8 or Ak9. Rhea 23100, 23103; KEGG R01547; MetaNetX MNXR96117.
- ATP + DADP <=> ADP + DATP in the cytosol. Nucleoside-diphosphate kinase (ATP:dADP) (EC 2.7.4.6), encoded by (LOC100765914 and LOC100765627) or Nme3 or Nme7 or Nme6 or Nme5 or Ak1 or Ak5 or Ak7 or Ak8 or Ak9. Rhea 27675, 27674; KEGG R01137; MetaNetX MNXR101940.
- DATP + H2O => DAMP + H+ + Diphosphate in the cytosol. Nucleoside triphosphate pyrophosphorylase (datp) (EC 3.6.1.19, 3.6.1.9), encoded by Dctpp1. Rhea 28336, 28337; MetaNetX MNXR97173.
- DAMP + H2O => Deoxyadenosine + Phosphate in the cytosol. 5'-nucleotidase (dAMP) (EC 3.1.3.5, 3.1.3.89), encoded by Nt5c or Nt5c2. Rhea 29371, 29374; KEGG R02088; MetaNetX MNXR102036.
- Deoxyadenosine + H2O + H+ => Deoxyinosine + Ammonium in the cytosol. Deoxyadenosine deaminase (EC 3.5.4.4), encoded by Ada. Rhea 28193, 28190; KEGG R02556; MetaNetX MNXR97076.
- GDP + Reduced thioredoxin => DGDP + H2O + Oxidized thioredoxin in the cytosol. Ribonucleoside-diphosphate reductase (GDP) (EC 1.17.4.1), encoded by Rrm1 and (Rrm2b or Rrm2). KEGG R02019; MetaNetX MNXR104062.
- ATP + DGDP <=> ADP + DGTP in the cytosol. Nucleoside-diphosphate kinase (ATP:dGDP) (EC 2.7.4.6), encoded by (LOC100765914 and LOC100765627) or Nme3 or Nme7 or Nme6 or Nme5 or Ak1 or Ak5 or Ak7 or Ak8 or Ak9 or Cmpk1. Rhea 27692, 27690; KEGG R01857; MetaNetX MNXR96118.
- ATP + DGMP <=> ADP + DGDP in the cytosol. Deoxyguanylate kinase (dGMP:ATP) (EC 2.7.4.13, 2.7.4.12, 2.7.4.8), encoded by Guk1. Rhea 12697, 12699; KEGG R02090; MetaNetX MNXR97320.
- Reduced thioredoxin + UDP => DUDP + H2O + Oxidized thioredoxin in the cytosol. Ribonucleoside-diphosphate reductase (UDP) (EC 1.17.4.1), encoded by Rrm1 and (Rrm2b or Rrm2). KEGG R02018; MetaNetX MNXR104066.
- ATP + DUMP <=> ADP + DUDP in the cytosol. Uridylate kinase (dUMP) (EC 2.7.4.13, 2.7.4.4, 2.7.4.9), encoded by Cmpk1 or Dtymk. Rhea 30658, 30655; KEGG R02098; MetaNetX MNXR105160.
- ATP + DUDP <=> ADP + DUTP in the cytosol. Nucleoside-diphosphate kinase (ATP:dUDP) (EC 2.7.4.6), encoded by (LOC100765914 and LOC100765627) or Nme3 or Nme7 or Nme6 or Nme5 or Ak1 or Ak5 or Ak7 or Ak8 or Ak9 or Cmpk1. Rhea 28584, 28583; KEGG R02331; MetaNetX MNXR101938.
- DUTP + H2O => DUMP + H+ + Diphosphate in the cytosol. DUTP diphosphatase (EC 3.6.1.-, 3.6.1.23, 3.6.1.9), no gene assigned. Rhea 10251, 10249; KEGG R02100; MetaNetX MNXR97822.
- DUMP + H2O => Deoxyuridine + Phosphate in the cytosol. 5'-nucleotidase (dUMP) (EC 3.1.3.5, 3.1.3.89), encoded by Nt5c3a or Nt5c or Nt5c2. Rhea 29358, 29355; KEGG R02102; MetaNetX MNXR102028.
- ATP + Deoxyuridine => ADP + DUMP + H+ in the cytosol. Deoxyuridine kinase (ATP:Deoxyuridine) (EC 2.7.1.145, 2.7.1.21), encoded by Tk1 or Tk2. Rhea 28209, 28206; KEGG R02099; MetaNetX MNXR97817.
- DUMP + 5,10-Methylenetetrahydrofolate => 7,8-Dihydrofolate + DTMP in the cytosol. Thymidylate synthase (EC 2.1.1.45), encoded by Tyms. Rhea 12106, 12104; KEGG R02101; MetaNetX MNXR104889.
- CMP + H2O => Cytidine + Phosphate in the cytosol. 5'-nucleotidase (CMP) (EC 3.1.3.5, 3.1.3.91), encoded by Nt5c3a. Rhea 29370, 29368; KEGG R00511; MetaNetX MNXR102034.
- ATP + Cytidine => ADP + CMP + H+ in the cytosol. ATP:cytidine 5'-phosphotransferase (EC 2.7.1.48, 2.7.1.213), encoded by Uck1 or Uck2. Rhea 24675, 24676; KEGG R00513; MetaNetX MNXR97041.
- Cytidine + GTP => CMP + GDP + H+ in the cytosol. Cytidine kinase (GTP) (EC 2.7.1.48, 2.7.1.213), encoded by Uck1 or Uck2. Rhea 28165, 28164; KEGG R00517; MetaNetX MNXR97042.
- Cytosine + H2O + H+ => Ammonium + Uracil in the cytosol. Cytosine deaminase (EC 3.5.4.1), no gene assigned. Rhea 20605, 20606; KEGG R00974; MetaNetX MNXR96927.
- ADP + H2O => AMP + H+ + Phosphate in the cytosol. Nucleoside diphosphatase  ADP (EC 3.6.1.5, 3.1.3.2, 3.6.1.9, 3.6.1.53, 3.6.1.15), no gene assigned. KEGG R00122; MetaNetX MNXR96129.
- GTP + H2O => GMP + H+ + Diphosphate in the cytosol. Nucleoside triphosphate pyrophosphorylase (gtp) (EC 3.6.1.8, 3.6.1.-, 3.6.1.9), no gene assigned. Rhea 29391, 29392; KEGG R00426; MetaNetX MNXR102052.
- GDP + H+ + Phosphoenolpyruvate => GTP + Pyruvate in the cytosol. Pyruvate kinase(3) (EC 2.7.1.40), no gene assigned. Rhea 30295, 30296; KEGG R00430; MetaNetX MNXR100460.

Genes: Uck1, Uck2, Uprt, Cmpk1, Ak1, Ak5, Ak7, Ak8, Ak9, LOC100774576, Adcy1, Adcy2, Adcy3, 103158658, Adcy4, Adcy5, Adcy6, Adcy7, Adcy9, Adcy10, 103162985, Nudt5, Adprm, Ada, Dctpp1, Tk1, Tk2, LOC100750501, Npr1, Gucy2d, LOC100755503, Gucy2c, Npr2, Npr3, Gucy1a2, Gucy1a1, Gucy1b1, LOC100752832, Entpd4, Dtymk, Nt5c3a, Nt5c, Nt5c2, LOC100765914, LOC100765627, Nme3, Nme7, Nme6, Nme5, Tymp, Nt5c1b, Nt5c1a, Pde1b, Pde2a, Pde10a, Pde5a, LOC100756511, Pde9a, Pde1a, Pde3a, Pde1c, Pde3b, Pde6b, Pde6a, Pde6c, Pde6g, Pde6d, Rrm1, Rrm2b, Rrm2, Xdh, Guk1, Adk, Aprt, Hprt1, Tyms, Pnp, Upp1, Upp2

Subsystem: Nucleotide Salvage Pathway